SLC2A1 mutation
KEGG variant 6513v1, Homo sapiens
Type: Loss of function
Gene: SLC2A1  solute carrier family 2, facilitated glucose transporter member 1

## Variations
* mutations; OmimVar: 138140

## Networks
* Efferocytosis (nt06535)

## Diseases
* Hereditary stomatocytosis (H00232)
* Idiopathic generalized epilepsies (H00808)
* GLUT1 deficiency syndrome (H00836)

## References
* De Vivo DC et al. Defective glucose transport across the blood-brain barrier as a cause of persistent hypoglycorrhachia, seizures, and developmental delay. N Engl J Med 325:703-9 (1991) PMID:1714544
* Weber YG et al. GLUT1 mutations are a cause of paroxysmal exertion-induced dyskinesias and induce hemolytic anemia by a cation leak. J Clin Invest 118:2157-68 (2008) doi:10.1172/JCI34438
